Improved Mathematical Model for the Primary Pacemaker Cell (CellML model)

Publication: PMID 12384487

This is the original unchecked version of the model imported from the previous CellML model repository, 24-Jan-2006.
The pacemaker activity of the sinoatrial (SA) node initiates the spontaneous beating of the heart. Over the past decade a large body of data on the ionic currents underlying this pacemaker activity has been elucidated in patch-clamp experiments. On the basis of this data, several mathematical models describing the pace maker activity of a single rabbit SA node cell have been developed. These include: Demir et al. Sinoatrial Node Model, 1994 ; Modelling the Ion Currents Underlying Sinoatrial Node Pacemaker Activity, Dokos et al., 1996 ; A Model of Sinoatrial Node Vagal Control, Dokos et al., 1996 ; Demir et al. Sinoatrial Node Model, 1999 ; Zhang et al. Sinoatrial Node Model, 2000 ; and Boyett et al. Sinoatrial Node Model, 2001 .
Demir et al. Sinoatrial Node Model, 1994
Modelling the Ion Currents Underlying Sinoatrial Node Pacemaker Activity, Dokos et al., 1996
A Model of Sinoatrial Node Vagal Control, Dokos et al., 1996
Demir et al. Sinoatrial Node Model, 1999
Zhang et al. Sinoatrial Node Model, 2000
Boyett et al. Sinoatrial Node Model, 2001
With the elucidation of more experimental data, these models have become increasingly complex, with equations that describe calcium buffering, intracellular compartmentation, and additional ionic currents through channels, pumps and exchangers. In the study by Kurata et al. described here, the aim is to develop an improved mathematical model of a single primary pacemaker cell of the rabbit SA node, in order to investigate the mechanisms underlying pacemaker generation. On the basis of the most recent experimental data, Kurata et al. updated the previously published models (see list above) in several ways:
A sustained inward current has been added (Ist ).
The voltage- and Ca2+-dependent activation kinetics of the L-type calcium channel current (ICa,L ) have been reformulated.
Expressions for the activation kinetics of the rapidly activating delayed rectifier potassium current (IKr ) have been updated.
Revised kinetic equations for two 4-AP sensitive currents (Ito and Isus ) have been incorporated.
Voltage- and concentration-dependent kinetics of the Na+-K+ pump current (INaK ) have been reformulated.
The subsarcolemmal space (see below) as a diffusion barrier for intracellular Ca2+ has been added.
The model was validated by comparing simulation results with experimental data, and also by comparing them with those of previous mathematical models. The authors concluded that their model represented a significant improvement over previous models because it can: Simulate whole cell voltage-clamp data for ICa,L , IKr , and Ist ; Reproduce the wave shapes of spontaneous action potentials and ionic currents during action potential clamp recordings; and Mimic the effects of channel blockers or Ca 2+ buffers on pacemaker activity more accurately than the previous models.
Simulate whole cell voltage-clamp data for ICa,L , IKr , and Ist ;
Reproduce the wave shapes of spontaneous action potentials and ionic currents during action potential clamp recordings; and
Mimic the effects of channel blockers or Ca 2+ buffers on pacemaker activity more accurately than the previous models.
The model has been described here in CellML (the raw CellML description of the Kurata et al. 2002 model can be downloaded in various formats as described in ).
The complete original paper reference is cited below:
Dynamical description of sinoatrial node pacemaking: improved mathematical model for primary pacemaker cell, Yasutaka Kurata, Ichiro Hisatome, Sunao Imanishi, and Toshishige Shibamoto, 2002, American Journal of Physiology , 283, H2074-H2101. (Full text (HTML) and PDF versions of the article are available on the American Journal of Physiology website.) PubMed ID: 12384487

Component membrane
  values: R = 8.3144 joule per mole kelvin, T = 310.15 kelvin, F = 96485 coulomb per mole, Cm = 32 picoF
  d(V)/dtime = (-(i_CaL + i_CaT + i_Kr + i_Ks + i_to + i_sus + i_h + i_st + i_Na + i_b_Na + i_K_ACh + i_NaK + i_NaCa)) / Cm
Component reversal_potentials
  E_Na = R * T / F * ln(Nao / Nai)
  E_K = R * T / F * ln(Ko / Ki)
Component L_type_calcium_channel_current
  values: g_CaL = 0.58 nanoS per picoF, E_CaL = 45 millivolt
  i_CaL = g_CaL * (V - E_CaL) * d * f * fCa
Component L_type_calcium_channel_current_d_gate
  d_infinity = 1 / (1 + exp((-(V + 14.1)) / 6))
  tau_d = 1 / (alpha_d + beta_d)
  alpha_d = (-0.02839) * (V + 35) / (exp((V + 35) / 2.5) - 1) - 0.0849 * V * (exp((-V) / 4.8) - 1)
  beta_d = 0.01143 * (V - 5) / (exp((V - 5) / 2.5) - 1)
  d(d)/dtime = (d_infinity - d) / tau_d
Component L_type_calcium_channel_current_f_gate
  f_infinity = 1 / (1 + exp((V + 30) / 5))
  tau_f = 44.3 + 257.1 * exp(-((V + 32.5) / 13.9)^2)
  d(f)/dtime = (f_infinity - f) / tau_f
Component L_type_calcium_channel_current_fCa_gate
  values: alpha_fCa = 0.035 first order rate constant, beta_fCa = 60 second order rate constant, Km_fCa = 0.00035 millimolar
  fCa_infinity = Km_fCa / (Km_fCa + Ca_sub)
  tau_fCa = fCa_infinity / alpha_fCa
  d(fCa)/dtime = (fCa_infinity - fCa) / tau_fCa
Component T_type_calcium_channel_current
  values: g_CaT = 0.458 nanoS per picoF, E_CaT = 45 millivolt
  i_CaT = g_CaT * (V - E_CaT) * d * f
Component T_type_calcium_channel_current_d_gate
  d_infinity = 1 / (1 + exp((-(V + 26.3)) / 6))
  tau_d = 1 / (1.068 * exp((V + 26.3) / 30) + 1.068 * exp((-(V + 26.3)) / 30))
  d(d)/dtime = (d_infinity - d) / tau_d
Component T_type_calcium_channel_current_f_gate
  f_infinity = 1 / (1 + exp((V + 61.7) / 15.38))
  tau_f = 1 / (0.0153 * exp((-(V + 61.7)) / 83.3) + 0.015 * exp((V + 26.3) / 15.38))
  d(f)/dtime = (f_infinity - f) / tau_f
Component rapidly_activating_delayed_rectifier_potassium_current
  i_Kr = g_Kr * (V - E_K) * 0.6 * paF * 0.4 * paS * pi
  g_Kr = 0.025 * Ko^0.59
Component rapidly_activating_delayed_rectifier_potassium_current_pa_gate
  pa_infinity = 1 / (1 + exp((-(V + 23.2)) / 10.6))
  tau_paS = 0.84655 / (0.0042 * exp(V / 17) + 0.00015 * exp((-V) / 21.6))
  tau_paF = 0.84655 / (0.0372 * exp(V / 15.9) + 0.00096 * exp((-V) / 22.5))
  d(paS)/dtime = (pa_infinity - paS) / tau_paS
  d(paF)/dtime = (pa_infinity - paF) / tau_paF
Component rapidly_activating_delayed_rectifier_potassium_current_pi_gate
  pi_infinity = 1 / (1 + exp((V + 28.6) / 17.1))
  tau_pi = 1 / (0.1 * exp((-V) / 54.645) + 0.656 * exp(V / 106.157))
  d(pi)/dtime = (pi_infinity - pi) / tau_pi
Component slowly_activating_delayed_rectifier_potassium_current
  values: g_Ks = 0.0259 nanoS per picoF
  i_Ks = g_Ks * (V - E_Ks) * n^2
  E_Ks = R * T / F * ln((Ko + 0.12 * Nao) / (Ki + 0.12 * Nai))
Component slowly_activating_delayed_rectifier_potassium_current_n_gate
  n_infinity = alpha_n / (alpha_n + beta_n)
  tau_n = 1 / (alpha_n + beta_n)
  alpha_n = 0.014 / (1 + exp((-(V - 40)) / 9))
  beta_n = 0.001 * exp((-V) / 45)
  d(n)/dtime = (n_infinity - n) / tau_n
Component AP_sensitive_currents
  values: g_to = 0.18 nanoS per picoF, g_sus = 0.02 nanoS per picoF
  i_to = g_to * (V - E_K) * q * r
  i_sus = g_sus * (V - E_K) * r
Component AP_sensitive_currents_q_gate
  q_infinity = 1 / (1 + exp((V + 49) / 13))
  tau_q = 65.17 / (0.57 * exp((-0.08) * (V + 44)) + 0.065 * exp(0.1 * (V + 45.93))) + 10.1
  d(q)/dtime = (q_infinity - q) / tau_q
Component AP_sensitive_currents_r_gate
  r_infinity = 1 / (1 + exp((-(V - 19.3)) / 15))
  tau_r = 21.826 / (1.037 * exp(0.09 * (V + 30.61)) + 0.369 * exp((-0.12) * (V + 23.84))) + 4.172
  d(r)/dtime = (r_infinity - r) / tau_r
Component hyperpolarisation_activated_current
  values: g_h_Na = 0.136838 nanoS per picoF, g_h_K = 0.220162 nanoS per picoF
  i_h = (g_h_Na * (V - E_Na) + g_h_K * (V - E_K)) * y^2
  i_h_Na = i_h - i_h_K
  i_h_K = i_h - i_h_Na
Component hyperpolarisation_activated_current_y_gate
  y_infinity = 1 / (1 + exp((V + 64) / 13.5))
  tau_y = 0.71665 / (exp((-(V + 386.9)) / 45.3) + exp((V - 73.08) / 19.23))
  d(y)/dtime = (y_infinity - y) / tau_y
Component sustained_inward_current
  values: g_st = 0.015 nanoS per picoF, E_st = 37.4 millivolt
  i_st = g_st * (V - E_st) * qa * qi
Component sustained_inward_current_qa_gate
  qa_infinity = 1 / (1 + exp((-(V + 57)) / 5))
  tau_qa = 1 / (alpha_qa + beta_qa)
  alpha_qa = 1 / (0.15 * exp((-V) / 11) + 0.2 * exp((-V) / 700))
  beta_qa = 1 / (16 * exp(V / 8) + 15 * exp(V / 50))
  d(qa)/dtime = (qa_infinity - qa) / tau_qa
Component sustained_inward_current_qi_gate
  qi_infinity = alpha_qi / (alpha_qi + beta_qi)
  tau_qi = 1 / (alpha_qi + beta_qi)
  alpha_qi = 0.1504 / (3100 * exp(V / 13) + 700 * exp(V / 70))
  beta_qi = 0.1504 / (95 * exp((-V) / 10) + 50 * exp((-V) / 700)) + 0.000229 / (1 + exp((-V) / 5))
  d(qi)/dtime = (qi_infinity - qi) / tau_qi
Component sodium_channel_current
  values: g_Na = 0 nanoS per picoF
  i_Na = g_Na * (V - E_mh) * m^3 * ((1 - F_Na) * hf + F_Na * hs)
  E_mh = R * T / F * ln((Nao + 0.12 * Ko) / (Nai + 0.12 * Ki))
  F_Na = 0.0952 * exp((-0.063) * (V + 14.4) / (1 + 1.66 * exp((-0.225) * (V + 43.7)))) + 0.0869
Component sodium_channel_current_m_gate
  m_infinity = (1 + exp((-(V + 21.4)) / 6))^((-1) / 3)
  tau_m = 0.6247 / (0.832 * exp((-(V + 36.7)) / 2.985) + 0.627 * exp((V + 45.01) / 12.195) + 0.04)
  d(m)/dtime = (m_infinity - m) / tau_m
Component sodium_channel_current_h_gate
  h_infinity = (1 + exp((V + 70.6) / 6.4))^(-1)
  tau_hf = 0.4757 / ((15600 * exp((V - 20) / 16.949))^(-1) + (0.92 + 0.037 * exp((-(V - 20)) / 11.494))^(-1))
  tau_hs = 0.4757 / ((168000 * exp((V - 20) / 18.182))^(-1) + (2.58 + 0.94 * exp((-(V - 20)) / 15.873))^(-1))
  d(hf)/dtime = (h_infinity - hf) / tau_hf
  d(hs)/dtime = (h_infinity - hs) / tau_hs
Component sodium_dependent_background_current
  values: g_b_Na = 0.0054 nanoS per picoF
  i_b_Na = g_b_Na * (V - E_Na)
Component background_muscarinic_potassium_channel_current
  i_K_ACh = g_K_ACh * (Ki - Ko * exp((-V) * F / (R * T)))
  g_K_ACh = 0.0011 * Ko^(-1)
Component sodium_potassium_pump_current
  values: Km_Kp = 1.4 millimolar, Km_Nap = 14 millimolar, i_NaK_max = 3.6 picoA
  i_NaK = i_NaK_max * (1 + (Km_Kp / Ko)^1.2)^(-1) * (1 + (Km_Nap / Nai)^1.3)^(-1) * (1 + exp((-(V - E_Na + 120)) / 30))^(-1)
Component sodium_calcium_exchange_current
  values: kNaCa = 125 per picoF, Qci = 0.1369, Qn = 0.4315, Qco = 0, K3ni = 26.44 millimolar, Kci = 0.0207 millimolar, K1ni = 395.3 millimolar, K2ni = 2.289 millimolar, Kcni = 26.44 millimolar, K3no = 4.663 millimolar, K1no = 1628 millimolar, K2no = 561.4 millimolar, Kco = 3.663 millimolar
  i_NaCa = kNaCa * (x2 * k21 - x1 * k12) / (x1 + x2 + x3 + x4)
  x1 = k41 * k34 * (k23 + k21) + k21 * k32 * (k43 + k41)
  x2 = k32 * k43 * (k14 + k12) + k41 * k12 * (k34 + k32)
  x3 = k14 * k43 * (k23 + k21) + k12 * k23 * (k43 + k41)
  x4 = k23 * k34 * (k14 + k12) + k14 * k21 * (k34 + k32)
  k43 = Nai / (K3ni + Nai)
  k12 = Ca_sub / Kci * exp((-Qci) * V * F / (R * T)) / di
  k14 = Nai / K1ni * Nai / K2ni * (1 + Nai / K3ni) * exp(Qn * V * 2 * F / (R * T) / di)
  k41 = exp((-Qn) * V * 2 * F / (R * T))
  di = 1 + Ca_sub / Kci * (1 + exp((-Qci) * V * F / (R * T)) + Nai / Kcni) + Nai / K1ni * (1 + Nai / K2ni * (1 + Nai / K3ni))
  k34 = Nao / (K3no + Nao)
  k21 = Cao / Kco * exp(Qco * V * F / (R * T)) / do
  k23 = Nao / K1no * Nao / K2no * (1 + Nao / K3no) * exp(Qn * V * 2 * F / (R * T)) * do
  k32 = exp(Qn * V * 2 * F / (R * T))
  do = 1 + Cao / Kco * (1 + exp((-Qco) * V * F / (R * T))) + Nao / K1no * (1 + Nao / K2no) * (1 + Nao / K3no)
Component intracellular_calcium_dynamics
  values: tau_dif_Ca = 0.04 millisecond, tau_tr = 60 millisecond, K_rel = 0.0012 millimolar, P_up = 0.005 flux, P_rel = 5 first order rate constant, K_up = 0.0006 millimolar
  j_Ca_dif = (Ca_sub - Cai) / tau_dif_Ca
  j_rel = P_rel * (Ca_rel - Ca_sub) / (1 + (K_rel / Ca_sub)^2)
  j_up = P_up * (1 + K_up / Cai)
  j_tr = (Ca_up - Ca_rel) / tau_tr
Component intracellular_ion_concentrations
  values: Cao = 2 millimolar, Nao = 140 millimolar, Ko = 5.4 millimolar, Mgi = 2.5 millimolar, V_i = 1.5939 picol, V_rel = 0.0042 picol, V_up = 0.0406 picol, V_sub = 0.035 picol
  d(Nai)/dtime = (-(i_h_Na + i_st + i_b_Na + 3 * i_NaK + 3 * i_NaCa + i_Na)) / (F * V_i)
  d(Ki)/dtime = (-(i_Kr + i_Ks + i_to + i_sus + i_h_K + i_K_ACh + (-2) * i_NaK)) / (F * V_i)
  d(Cai)/dtime = (j_Ca_dif * V_sub - j_up * V_up) / V_i - (CM_tot * delta_fCMi + TC_tot * delta_fTC + TMC_tot * delta_fTMC)
  d(Ca_sub)/dtime = ((-(i_CaL + i_CaT - 2 * i_NaCa)) / (2 * F) + j_rel * V_rel) / V_sub - (j_Ca_dif + CM_tot * delta_fCMs)
  d(Ca_up)/dtime = j_up - j_tr * V_rel / V_up
  d(Ca_rel)/dtime = j_tr - (j_rel + CQ_tot * delta_fCQ)
Component calcium_buffering
  values: TC_tot = 0.031 millimolar, TMC_tot = 0.062 millimolar, CM_tot = 0.045 millimolar, CQ_tot = 10 millimolar, kf_TC = 88.8 second order rate constant, kf_TMM = 2.277 second order rate constant, kf_TMC = 227.7 second order rate constant, kf_CM = 227.7 second order rate constant, kf_CQ = 0.534 second order rate constant, kb_TC = 0.446 first order rate constant, kb_TMC = 0.00751 first order rate constant, kb_TMM = 0.751 first order rate constant, kb_CM = 0.542 first order rate constant, kb_CQ = 0.445 first order rate constant
  d(fTC)/dtime = delta_fTC
  delta_fTC = kf_TC * Cai * (1 - fTC) - kb_TC * fTC
  d(fTMC)/dtime = delta_fTMC
  delta_fTMC = kf_TMC * Cai * (1 - (fTMC + fTMM)) - kb_TMC * fTMC
  d(fTMM)/dtime = delta_fTMM
  delta_fTMM = kf_TMM * Mgi * (1 - (fTMC + fTMM)) - kb_TMM * fTMM
  d(fCMi)/dtime = delta_fCMi
  delta_fCMi = kf_CM * Cai * (1 - fCMi) - kb_CM * fCMi
  d(fCMs)/dtime = delta_fCMs
  delta_fCMs = kf_CM * Ca_sub * (1 - fCMs) - kb_CM * fCMs
  d(fCQ)/dtime = delta_fCQ
  delta_fCQ = kf_CQ * Ca_rel * (1 - fCQ) - kb_CQ * fCQ